Pathway: adenosylcobalamin biosynthesis
Organism: Pseudomonas putida (strain ATCC 700007 / DSM 6899 / JCM 31910 / BCRC 17059 / LMG 24140 / F1)

Class: Cofactor biosynthesis

Member: Cobyric acid synthase, gene cobQ (Pput_4042), UniProt A5W7Q6
  Function: Catalyzes amidations at positions B, D, E, and G on adenosylcobyrinic A,C-diamide. NH(2) groups are provided by glutamine, and one molecule of ATP is hydrogenolyzed for each amidation.
  Evidence for the pathway: by sequence model

Sub-pathway: precorrin-2 from uroporphyrinogen III
Step 1 of 1: Siroheme synthase, gene cysG (Pput_1834), UniProt A5W1H7, EC 2.1.1.107, 1.3.1.76, 4.99.1.4
  uroporphyrinogen III + 2 S-adenosyl-L-methionine = precorrin-2 + 2 S-adenosyl-L-homocysteine + H(+) [RHEA:32459]
  precorrin-2 + NAD(+) = sirohydrochlorin + NADH + 2 H(+) [RHEA:15613]
  siroheme + 2 H(+) = sirohydrochlorin + Fe(2+) [RHEA:24360]
  Evidence for the pathway: by sequence model

Sub-pathway: sirohydrochlorin from precorrin-2
Step 1 of 1: Siroheme synthase, gene cysG (Pput_1834), UniProt A5W1H7, EC 2.1.1.107, 1.3.1.76, 4.99.1.4
  uroporphyrinogen III + 2 S-adenosyl-L-methionine = precorrin-2 + 2 S-adenosyl-L-homocysteine + H(+) [RHEA:32459]
  precorrin-2 + NAD(+) = sirohydrochlorin + NADH + 2 H(+) [RHEA:15613]
  siroheme + 2 H(+) = sirohydrochlorin + Fe(2+) [RHEA:24360]
  Evidence for the pathway: by sequence model

Sub-pathway: cob(II)yrinate a,c-diamide from sirohydrochlorin (anaerobic route)
Step 6 of 10: Cobalt-precorrin-5B C(1)-methyltransferase, gene cbiD (Pput_4709), UniProt A5W9L9, EC 2.1.1.195
  Co-precorrin-5B + S-adenosyl-L-methionine = Co-precorrin-6A + S-adenosyl-L-homocysteine [RHEA:26285]
  Evidence for the pathway: by sequence model

Sub-pathway: adenosylcobalamin from cob(II)yrinate a,c-diamide
Step 7 of 7: Adenosylcobinamide-GDP ribazoletransferase, gene cobS (Pput_4038), UniProt A5W7Q2, EC 2.7.8.26
  alpha-ribazole + adenosylcob(III)inamide-GDP = adenosylcob(III)alamin + GMP + H(+) [RHEA:16049]
  alpha-ribazole 5'-phosphate + adenosylcob(III)inamide-GDP = adenosylcob(III)alamin 5'-phosphate + GMP + H(+) [RHEA:23560]
  Cofactors: Mg(2+)
  Location: Cell inner membrane; Multi-pass membrane protein
  Function: Joins adenosylcobinamide-GDP and alpha-ribazole to generate adenosylcobalamin (Ado-cobalamin). Also synthesizes adenosylcobalamin 5'-phosphate from adenosylcobinamide-GDP and alpha-ribazole 5'-phosphate.
  Evidence for the pathway: by sequence model
